ATXN7L3: innate immunity interactions
Curated in InnateDB. Organism: Homo sapiens.

APP physically associates with ATXN7L3 (physical association). protein array, PMID 21832049